RHEA:21560: vitamin-K-epoxide reductase (warfarin-insensitive)

Enzyme classification: EC 1.17.4.5, vitamin-K-epoxide reductase (warfarin-insensitive)
Equation: 3-hydroxy-2-methyl-3-phytyl-2,3-dihydro-1,4-naphthoquinone + oxidized dithiothreitol = 1,4-dithiothreitol + 2,3-epoxyphylloquinone
Left side:
- 3-hydroxy-2-methyl-3-phytyl-2,3-dihydro-1,4-naphthoquinone: CHEBI:18298; formula C31H48O3, charge 0; SMILES C/C(=C\CC1(O)C(=O)c2ccccc2C(=O)C1C)CCC[C@H](C)CCC[C@H](C)CCCC(C)C
- oxidized dithiothreitol [(4S,5S)-1,2-dithiane-4,5-diol]: CHEBI:41837; formula C4H8O2S2, charge 0; SMILES O[C@@H]1CSSC[C@H]1O
Right side:
- 1,4-dithiothreitol: CHEBI:18320; formula C4H10O2S2, charge 0; SMILES OC(CS)C(O)CS
- 2,3-epoxyphylloquinone: CHEBI:15759; formula C31H46O3, charge 0; SMILES C/C(=C\CC12OC1(C)C(=O)c1ccccc1C2=O)CCC[C@H](C)CCC[C@H](C)CCCC(C)C
Reaction SMILES (left to right): C/C(=C\CC1(O)C(=O)C2=C(C=CC=C2)C(=O)C1C)CCC[C@H](C)CCC[C@H](C)CCCC(C)C.O[C@@H]1CSSC[C@H]1O>>OC(CS)C(O)CS.C/C(=C\CC12OC1(C)C(=O)C1=C(/C=C\C=C/1)C2=O)CCC[C@H](C)CCC[C@H](C)CCCC(C)C
Status: approved, chemically balanced.
Gene Ontology function: GO:0047058 vitamin-K-epoxide reductase (warfarin-insensitive) activity
Cross-references: MetaCyc 1.1.4.2-RXN; KEGG R03512

Literature: PMID:3857611
